Organisms with evidence: Saccharomyces cerevisiae, Pyrococcus abyssi, Pyrococcus horikoshii
Source: MetaCyc

Reactions in order:
1. S-adenosyl-L-methionine + guanine37 in tRNAPhe => an N1-methylguanine37 in tRNAPhe + S-adenosyl-L-homocysteine + H+ (EC 2.1.1.228)
   enzyme: tRNAPhe (guanine37-N1)-methyltransferase [Saccharomyces cerevisiae], encoded by TRM5 (YHR070W)
   enzyme: tRNA (guanine37-N1)-methyltransferase [Pyrococcus abyssi], encoded by trm5b (PYRAB07390), trm5a (PYRAB01130)
2. S-adenosyl-L-methionine + an N1-methylguanine37 in tRNAPhe + pyruvate => 4-demethylwyosine37 in tRNAPhe + L-methionine + 5'-deoxyadenosine + CO2 + H2O (EC 4.1.3.44)
   enzyme: tRNA-4-demethylwyosine synthase [Pyrococcus horikoshii], encoded by taw1 (PH1705); cofactors: a [4Fe-4S] iron-sulfur cluster
   enzyme: tRNA-4-demethylwyosine synthase [Saccharomyces cerevisiae], encoded by TYW1 (YPL207W); cofactors: a [4Fe-4S] iron-sulfur cluster
3. S-adenosyl-L-methionine + 4-demethylwyosine37 in tRNAPhe => S-methyl-5'-thioadenosine + 7-[(3S)-3-amino-3-carboxypropyl]-4-demethylwyosine37 in tRNAPhe + H+ (EC 2.5.1.114)
   enzyme: tRNA 4-demethylwyosine α-amino-α-carboxypropyltransferase [Saccharomyces cerevisiae], encoded by TYW2 (YML005W)
   enzyme: tRNA 4-demethylwyosine α-amino-α-carboxypropyltransferase [Pyrococcus horikoshii], encoded by taw2 (PH0793)
4. S-adenosyl-L-methionine + 7-[(3S)-3-amino-3-carboxypropyl]-4-demethylwyosine37 in tRNAPhe => S-adenosyl-L-homocysteine + 7-[(3S)-(3-amino-3-carboxypropyl)]-wyosine37 in tRNAPhe + H+ (EC 2.1.1.282)
   enzyme: tRNAPhe[7-[(3S)-(3-amino-3-carboxypropyl)-4-demethyl]wyosine-N4]-methyltransferase [Saccharomyces cerevisiae], encoded by TYW3 (YGL050W)
   enzyme: tRNAPhe 7-[(3-amino-3-carboxypropyl)-4-demethylwyosine37-N4]-methyltransferase [Pyrococcus abyssi], encoded by taw3-1 (PYRAB09170), taw3-2 (PYRAB02890)

Genes (10): TRM5, trm5b, trm5a, taw1, TYW1, TYW2, taw2, TYW3, taw3-1, taw3-2

The pathway described above is: 7-(3-amino-3-carboxypropyl)-wyosine biosynthesis

Identifier: PWY-7286
Synonyms: yW-72 biosynthesis
Pathway class: Nucleic Acid Processing
Part of: wybutosine biosynthesis
Expected taxonomic range: Euryarchaeota

Summary:
RNA modification is a post-transcriptional process by which certain nucleotides are altered after their initial incorporation into an RNA chain. The most heavily modified class of RNA molecules is the tRNA - an average of 11%, 14%, and 17% of the tRNA residues are modified in Escherichia coli, Saccharomyces cerevisiae, and mammalian cytoplasm, respectively [PMID 9399820]. These modifications expand the chemical and functional diversity of tRNA, and enhance its structural stability [PMID 3304135]. In some bacterial genomes, about 1% of the coding genes are devoted to tRNA modification [PMID 3304135].

Position 34 (the anticodon first letter, or the wobble position) or position 37 (the position next to the anticodon) frequently contains highly modified nucleosides. The wobble modifications at position 34 are important for precise decoding mediated by the codon-anticodon interaction. The so called "hypermodified" nucleosides at position 37 function in translational reading-frame maintenance. These are usually modified purine nucleosides with large molecular weight. Their high hydrophobicity enhances the codon-anticodon interaction, and their modifications prevent the formation of an incorrect Watsonï¿½Crick base pair with the codonï¿½s first letter. Some of these hypermodified nucleosides, known as wye bases, contain a tricyclic structure. The most complex wye base identified thus far is wybutosine (yW), which is found only at position 37 of eukaryotic a tRNAPhe, and is generated from guanine [PMID 4586620] in 5 steps, as described in wybutosine biosynthesis. 

While wybutosine has been found only in eukaryotic a tRNAPhe, two of the intermediates in the pathway leading to its synthesis, namely 4-demethyl-7-(3-amino-3-carboxypropyl)wyosine (yW-86) and 7-[(3S)-(3-amino-3-carboxypropyl)-4-methyl]wyosine (yW-72), have also been found as the final products in tRNA of several Archaea that belong to the Euryarchaeota phylum [PMID 20382657]. 

The first reaction in the pathway leading to their synthesis, the methylation of guanine at position 37 of tRNA, is catalyzed by trm5 gene products. These proteins are not specific for a tRNAPhe, as the anticodon sequence is not critical for their tRNA recognition [PMID 3556165, 15248782] (all subsequent steps in the pathway are specific for a tRNAPhe). Many archaea contain two and even three homologs of the yeast G3O-31120 gene, which were named G-16040, G-16041 and trm5c. The two genes from Pyrococcus abyssi have been cloned and studied, and were shown to differ by the fact that G-16040 is bifunctional and can catalyze additional methylations leading to formation of different wye bases (see methylwyosine biosynthesis) [PMID 20382657].

The second step is catalyzed by homologs of the yeast G3O-34098, Radical-AdoMet-Enzymes that contains multiple iron-sulfur centers. Unlike the eukaryotic enzymes, the archaeal enzymes do not have a flavodoxin domain (which usually serves in electron transfer to the iron-sulfur cluster). Thus, it is likely that another enzyme serves as the elctron donor to the G-16042 enzymes [PMID 17881823].

The latter part of the pathway is responsible for the addition of an α-amino-α-carboxypropyl side chain at carbon C-7. It consists of two steps catalyzed by G-16043 and taw3 genes. While the G-16043 genes from Pyrococcus horikoshii and Methanocaldococcus jannaschii were cloned and characterized [PMID 19717466], no archaeal taw3 genes, which are homologs of the yeast G3O-30560 gene, have been studied to date (June 2013). It has been proposed that the archaeal Taw3 proteins can methylate 4-demethyl-7-(3-amino-3-carboxypropyl)wyosine, 4-demethylwyosine and isowyosine at the N4 position (unlike the yeast enzyme, which can methylate only 4-demethyl-7-(3-amino-3-carboxypropyl)wyosine) [PMID 20382657]. It is not known whether each of the two taw3 genes found in Pyrococcus abyssi can catalyze all activities, or perhaps each gene is specific for one or two substrates.
